Pathway: dimethylallyl diphosphate biosynthesis
Organism: Petrotoga mobilis (strain DSM 10674 / SJ95)

Class: Isoprenoid biosynthesis

Sub-pathway: dimethylallyl diphosphate from (2E)-4-hydroxy-3-methylbutenyl diphosphate
Step 1 of 1: 4-hydroxy-3-methylbut-2-enyl diphosphate reductase, gene ispH (Pmob_1619), UniProt A9BGS3, EC 1.17.7.4
  isopentenyl diphosphate + 2 oxidized [2Fe-2S]-[ferredoxin] + H2O = (2E)-4-hydroxy-3-methylbut-2-enyl diphosphate + 2 reduced [2Fe-2S]-[ferredoxin] + 2 H(+) [RHEA:24488]
  dimethylallyl diphosphate + 2 oxidized [2Fe-2S]-[ferredoxin] + H2O = (2E)-4-hydroxy-3-methylbut-2-enyl diphosphate + 2 reduced [2Fe-2S]-[ferredoxin] + 2 H(+) [RHEA:24825]
  Cofactors: [4Fe-4S] cluster
  Evidence for the pathway: by sequence model
